Relations between molecules in a Homo sapiens pathway from PathBank.
Pathway Commons derived these pairs by rule from the database's reactions. Any PMIDs belong to those reactions, and may not test the pair.

Each of ATP1A1, ATP1A2, ATP1A3, ATP1A4, ATP1B1, ATP1B2, ATP1B3 catalyses a step that precedes the step catalysed by SCN5A, SCNN1A, SCNN1B, SCNN1D, SCNN1G [PMID 1309946, 1325650, 2430951, 2477373, 2559024, 2838329 and 51 more]; SLC12A1 [PMID 2430951, 2477373, 2559024, 2838329, 7629105, 8640224 and 17 more]; SLC12A3 [PMID 2430951, 2477373, 2559024, 2838329, 8528245, 8670281 and 16 more]; SLC12A6 [PMID 2430951, 2477373, 2559024, 2838329, 8663127, 8798450 and 20 more]; SLC1A1 [PMID 2430951, 2477373, 2559024, 2838329, 7521911, 7791878 and 22 more]; SLC38A4 [PMID 1348489, 1376926, 7534987, 8833915, 8954799, 9159180 and 12 more]; SLC3A2 [PMID 1348489, 1376926, 2430951, 2477373, 2559024, 2838329 and 31 more]; SLC6A20 [PMID 2430951, 2477373, 2559024, 2838329, 8798450, 8833915 and 16 more]; SLC7A6 [PMID 2430951, 2477373, 2559024, 2838329, 8798450, 8833915 and 16 more]; SLC7A7 [PMID 2430951, 2477373, 2559024, 2838329, 8798450, 8833915 and 19 more]; SNTA1, SNTB1, SNTB2.
CLCNKA catalyses a step that precedes the step catalysed by SLC12A1 [PMID 1315307, 1321750, 1379744, 1664410, 1849271, 2155780 and 51 more]; SLC12A3 [PMID 1315307, 1321750, 1379744, 1664410, 1849271, 2155780 and 51 more]; SLC6A20.
CLIC2 catalyses a step that precedes the step catalysed by SLC12A1, SLC12A3, SLC6A20.
FXYD2 catalyses a step that precedes the step catalysed by SCN5A, SCNN1A, SCNN1B, SCNN1D, SCNN1G [PMID 1309946, 1325650, 2430951, 2477373, 2559024, 2838329 and 51 more]; SLC12A1 [PMID 2430951, 2477373, 2559024, 2838329, 7629105, 8640224 and 11 more]; SLC12A3 [PMID 2430951, 2477373, 2559024, 2838329, 8528245, 8798450 and 11 more]; SLC12A6 [PMID 2430951, 2477373, 2559024, 2838329, 8663127, 8798450 and 13 more]; SLC1A1 [PMID 2430951, 2477373, 2559024, 2838329, 7521911, 7791878 and 18 more]; SLC38A4, SNTA1, SNTB1, SNTB2; SLC3A2, SLC7A7 [PMID 2430951, 2477373, 2559024, 2838329, 8798450, 8918259 and 13 more]; SLC6A20 [PMID 2430951, 2477373, 2559024, 2838329, 8798450, 8918259 and 9 more]; SLC7A6 [PMID 2430951, 2477373, 2559024, 2838329, 8798450, 8918259 and 9 more].
HCN4 catalyses a step that precedes the step catalysed by SCN5A, SCNN1A, SCNN1B, SCNN1D, SCNN1G, SLC12A3, SLC12A6, SLC1A1, SLC38A4, SLC3A2, SLC6A20, SLC7A6, SLC7A7, SNTA1, SNTB1, SNTB2; SLC12A1 [PMID 7629105, 8640224, 9023774, 9230439, 9355073, 9452476 and 55 more].
Each of SCN5A, SCNN1A, SCNN1B, SCNN1D, SCNN1G catalyses a step that precedes the step catalysed by ATP1A1, ATP1A2, ATP1A3, ATP1A4, ATP1B1, ATP1B2, ATP1B3, FXYD2 [PMID 1309946, 1325650, 2430951, 2477373, 2559024, 2838329 and 51 more]; HCN4.
SLC12A1 catalyses a step that precedes the step catalysed by ATP1A1, ATP1A2, ATP1A3, ATP1A4, ATP1B1, ATP1B2, ATP1B3 [PMID 2430951, 2477373, 2559024, 2838329, 7629105, 8640224 and 15 more]; CLCNKA [PMID 1315307, 1321750, 1379744, 1664410, 1849271, 2155780 and 49 more]; CLIC2; FXYD2 [PMID 2430951, 2477373, 2559024, 2838329, 7629105, 8640224 and 9 more]; HCN4 [PMID 7629105, 8640224, 9023774, 9230439, 9452476, 9831708 and 53 more]; SLC12A6 [PMID 7629105, 8640224, 8663127, 10187864, 10347194, 10600773 and 7 more].
SLC12A3 catalyses a step that precedes the step catalysed by ATP1A1, ATP1A2, ATP1A3, ATP1A4, ATP1B1, ATP1B2, ATP1B3 [PMID 2430951, 2477373, 2559024, 2838329, 8528245, 8670281 and 14 more]; CLCNKA [PMID 1315307, 1321750, 1379744, 1664410, 1849271, 2155780 and 49 more]; CLIC2, HCN4; FXYD2 [PMID 2430951, 2477373, 2559024, 2838329, 8528245, 8798450 and 9 more]; SLC12A6 [PMID 8528245, 8663127, 8670281, 8812482, 10187864, 10347194 and 7 more].
SLC12A6 catalyses a step that precedes the step catalysed by ATP1A1, ATP1A2, ATP1A3, ATP1A4, ATP1B1, ATP1B2, ATP1B3 [PMID 2430951, 2477373, 2559024, 2838329, 8663127, 8798450 and 19 more]; FXYD2 [PMID 2430951, 2477373, 2559024, 2838329, 8663127, 8798450 and 12 more]; HCN4; SLC12A1 [PMID 7629105, 8640224, 8663127, 9355073, 9585600, 10187864 and 8 more]; SLC12A3 [PMID 8528245, 8663127, 8670281, 8812482, 10187864, 10347194 and 8 more]; SLC6A20 [PMID 8663127, 10187864, 10347194, 10600773, 12657561, 12739168 and 6 more].
SLC1A1 catalyses a step that precedes the step catalysed by ATP1A1, ATP1A2, ATP1A3, ATP1A4, ATP1B1, ATP1B2, ATP1B3 [PMID 2430951, 2477373, 2559024, 2838329, 7521911, 7791878 and 19 more]; FXYD2 [PMID 2430951, 2477373, 2559024, 2838329, 7521911, 7791878 and 15 more]; HCN4.
SLC38A4 catalyses a step that precedes the step catalysed by ATP1A1, ATP1A2, ATP1A3, ATP1A4, ATP1B1, ATP1B2, ATP1B3 [PMID 1348489, 1376926, 7534987, 8833915, 8954799, 9159180 and 12 more]; FXYD2, HCN4.
SLC3A2 catalyses a step that precedes the step catalysed by ATP1A1, ATP1A2, ATP1A3, ATP1A4, ATP1B1, ATP1B2, ATP1B3 [PMID 1348489, 1376926, 2430951, 2477373, 2559024, 2838329 and 27 more]; FXYD2 [PMID 2430951, 2477373, 2559024, 2838329, 8798450, 8918259 and 9 more]; HCN4.
SLC6A20 catalyses a step that precedes the step catalysed by ATP1A1, ATP1A2, ATP1A3, ATP1A4, ATP1B1, ATP1B2, ATP1B3 [PMID 2430951, 2477373, 2559024, 2838329, 8798450, 8833915 and 15 more]; CLCNKA, CLIC2, HCN4; FXYD2 [PMID 2430951, 2477373, 2559024, 2838329, 8798450, 8918259 and 8 more]; SLC12A6 [PMID 8663127, 10187864, 10347194, 10600773, 12657561, 12739168 and 6 more].
SLC7A6 catalyses a step that precedes the step catalysed by ATP1A1, ATP1A2, ATP1A3, ATP1A4, ATP1B1, ATP1B2, ATP1B3 [PMID 2430951, 2477373, 2559024, 2838329, 8798450, 8833915 and 16 more]; FXYD2 [PMID 2430951, 2477373, 2559024, 2838329, 8798450, 8918259 and 9 more]; HCN4.
SLC7A7 catalyses a step that precedes the step catalysed by ATP1A1, ATP1A2, ATP1A3, ATP1A4, ATP1B1, ATP1B2, ATP1B3 [PMID 2430951, 2477373, 2559024, 2838329, 8798450, 8833915 and 15 more]; FXYD2 [PMID 2430951, 2477373, 2559024, 2838329, 8798450, 8918259 and 9 more]; HCN4.
Each of SNTA1, SNTB1, SNTB2 catalyses a step that precedes the step catalysed by ATP1A1, ATP1A2, ATP1A3, ATP1A4, ATP1B1, ATP1B2, ATP1B3, FXYD2, HCN4.
Each of ATP1A1, ATP1A2, ATP1A3, ATP1A4, ATP1B1, ATP1B2, ATP1B3 controls transport of the chemical sodium(1+) [PMID 2430951, 2477373, 2559024, 2838329, 8798450, 8918259 and 7 more]; potassium(1+) [PMID 2430951, 2477373, 2559024, 2838329, 8798450, 8833915 and 10 more].
CLCNKA controls transport of the chemical chloride [PMID 1315307, 1321750, 1379744, 1664410, 1849271, 2155780 and 47 more].
CLIC2 controls transport of the chemical chloride.
FXYD2 controls transport of the chemical potassium(1+), sodium(1+) [PMID 2430951, 2477373, 2559024, 2838329, 8798450, 8918259 and 7 more].
HCN4 controls transport of the chemical sodium(1+); potassium(1+) [PMID 9023774, 9230439, 9452476, 9831708, 10025409, 10219239 and 51 more].
Each of SCN5A, SCNN1A, SCNN1B, SCNN1D, SCNN1G controls transport of the chemical sodium(1+) [PMID 1309946, 1325650, 7720699, 8626462, 8987816, 9037075 and 38 more].
SLC12A1 controls transport of the chemical chloride, potassium(1+) [PMID 7629105, 8640224, 10617769, 12657561, 12739168]; sodium(1+) [PMID 7629105, 8640224].
SLC12A3 controls transport of the chemical chloride [PMID 8528245, 8670281, 8812482, 12739168]; sodium(1+) [PMID 8528245, 8812482].
SLC12A6 controls transport of the chemical chloride, potassium(1+) [PMID 8663127, 10187864, 10347194, 10600773, 12106695, 12368912 and 3 more].
SLC14A2 controls transport of the chemical urea [PMID 2490366, 7989337, 8063771, 8559252, 8647271, 8806637 and 14 more].
SLC1A1 controls transport of the chemical L-alpha-amino acid; sodium(1+) [PMID 7521911, 7791878, 7859077, 7914198, 9108121, 11242046 and 2 more].
SLC22A2 controls transport of the chemical organic cation.
SLC22A6 controls transport of the chemical Methyclothiazide, organic anion.
SLC38A4 controls transport of the chemical L-alpha-amino acid, sodium(1+).
Each of SLC3A1, SLC7A9 controls transport of the chemical L-cysteine.
SLC3A2 controls transport of the chemical L-alpha-amino acid, amino acid; sodium(1+) [PMID 9878049, 10903140].
SLC4A1 controls transport of the chemical hydrogencarbonate [PMID 2594752, 3015590, 7506871, 7530501, 7683425, 7923606 and 11 more].
SLC6A20 controls transport of the chemical chloride [PMID 15632147, 18195088, 18400692, 19184091, 19657969]; proline; sodium(1+) [PMID 15632147].
Each of SLC7A5, SLC7A8 controls transport of the chemical amino acid.
Each of SLC7A6, SLC7A7 controls transport of the chemical L-alpha-amino acid; sodium(1+) [PMID 9878049, 10903140].
Each of SNTA1, SNTB1, SNTB2 controls transport of the chemical sodium(1+).
Found in complexes with one another: ATP1A1, ATP1A2, ATP1A3, ATP1A4, ATP1B1, ATP1B2, ATP1B3, FXYD2 [PMID 14681455, 18075585, 19542013, 21228272, 25772291, 35803952 and 1 more].
Found in complexes with one another: SLC3A2, SLC7A5 [PMID 9751058, 14681455, 30867591, 33758168].
Found in complexes with one another: SLC3A2, SLC7A6 [PMID 10903140, 11311135, 14681455, 23940088, 36830670].
Found in complexes with one another: SLC3A2, SLC7A7 [PMID 9878049, 11311135, 14681455, 23940088, 36830670].
Found in complexes with one another: SLC3A2, SLC7A8 [PMID 11507094, 14681455, 33758168, 36310334].
Found in complexes with one another: SCNN1A, SCNN1B, SCNN1D, SCNN1G [PMID 7499195, 12136275, 14681455, 15821171, 16423824, 21775436 and 1 more].
Found in complexes with one another: SLC3A1, SLC7A9 [PMID 14681455, 32494597, 32817565].

Genes (36): ATP1A1, ATP1A2, ATP1A3, ATP1A4, ATP1B1, ATP1B2, ATP1B3, CLCNKA, CLIC2, FXYD2, HCN4, SCN5A, SCNN1A, SCNN1B, SCNN1D, SCNN1G, SLC12A1, SLC12A3, SLC12A6, SLC14A2, SLC1A1, SLC22A2, SLC22A6, SLC38A4, SLC3A1, SLC3A2, SLC4A1, SLC6A20, SLC7A5, SLC7A6, SLC7A7, SLC7A8, SLC7A9, SNTA1, SNTB1, SNTB2
Small molecules (12): L-alpha-amino acid; L-cysteine; Methyclothiazide; amino acid; chloride; hydrogencarbonate; organic anion; organic cation; potassium(1+); proline; sodium(1+); urea

Pathway: Methyclothiazide Action Pathway